Pathway: siroheme biosynthesis
Organism: Alkalilimnicola ehrlichii (strain ATCC BAA-1101 / DSM 17681 / MLHE-1)

Class: Porphyrin-containing compound metabolism

Sub-pathway: precorrin-2 from uroporphyrinogen III
Step 1 of 1: Siroheme synthase, gene cysG (Mlg_1679), UniProt Q0A812, EC 2.1.1.107, 1.3.1.76, 4.99.1.4
  uroporphyrinogen III + 2 S-adenosyl-L-methionine = precorrin-2 + 2 S-adenosyl-L-homocysteine + H(+) [RHEA:32459]
  precorrin-2 + NAD(+) = sirohydrochlorin + NADH + 2 H(+) [RHEA:15613]
  siroheme + 2 H(+) = sirohydrochlorin + Fe(2+) [RHEA:24360]
  Function: Multifunctional enzyme that catalyzes the SAM-dependent methylations of uroporphyrinogen III at position C-2 and C-7 to form precorrin-2 via precorrin-1. Then it catalyzes the NAD-dependent ring dehydrogenation of precorrin-2 to yield sirohydrochlorin. Finally, it catalyzes the ferrochelation of sirohydrochlorin to yield siroheme.
  Evidence for the pathway: by sequence model

Sub-pathway: sirohydrochlorin from precorrin-2
Step 1 of 1: Siroheme synthase, gene cysG (Mlg_1679), UniProt Q0A812, EC 2.1.1.107, 1.3.1.76, 4.99.1.4
  uroporphyrinogen III + 2 S-adenosyl-L-methionine = precorrin-2 + 2 S-adenosyl-L-homocysteine + H(+) [RHEA:32459]
  precorrin-2 + NAD(+) = sirohydrochlorin + NADH + 2 H(+) [RHEA:15613]
  siroheme + 2 H(+) = sirohydrochlorin + Fe(2+) [RHEA:24360]
  Evidence for the pathway: by sequence model

Sub-pathway: siroheme from sirohydrochlorin
Step 1 of 1: Siroheme synthase, gene cysG (Mlg_1679), UniProt Q0A812, EC 2.1.1.107, 1.3.1.76, 4.99.1.4
  uroporphyrinogen III + 2 S-adenosyl-L-methionine = precorrin-2 + 2 S-adenosyl-L-homocysteine + H(+) [RHEA:32459]
  precorrin-2 + NAD(+) = sirohydrochlorin + NADH + 2 H(+) [RHEA:15613]
  siroheme + 2 H(+) = sirohydrochlorin + Fe(2+) [RHEA:24360]
  Evidence for the pathway: by sequence model
